Source: MetaCyc pathway diagram

Processes:
1. H+ + urate + O2 + NADH => H2O + NAD+ + (S)-5-hydroxyisourate
   catalysed by: HpyO; HpxO
2. (S)-5-hydroxyisourate [outer membrane-bounded periplasmic space] + H2O [outer membrane-bounded periplasmic space] => (S)-2-oxo-4-hydroxy-4-carboxy-5-ureidoimidazoline [outer membrane-bounded periplasmic space] + H+ [outer membrane-bounded periplasmic space]
   catalysed by: S-allantoin synthase; YedX; HpxT; hydroxyisourate hydrolase [peroxisomal matrix]
3. H+ + (S)-2-oxo-4-hydroxy-4-carboxy-5-ureidoimidazoline => (S)-(+)-allantoin + CO2
   catalysed by: S-allantoin synthase; HpxQ (inhibited by allopurinol)

Pathway name: urate conversion to allantoin II

Identifier: PWY-7394
